foxi1 expression, increased
Key event 1903, AOP-Wiki

Level of organisation: Molecular
Upstream events: Repression of Gbx2 expression
Downstream events: six1b expression, increased
Taxa (evidence): zebrafish (high)
Sex: Unspecific (high)

Part of:
- GSK3beta inactivation leading to increased mortality via defects in developing inner ear (AOP 410, as key event)

How it works:
Foxi1 exhibits DNA-binding transcription factor activity. Involved in several processes, including animal organ development; epidermal cell fate specification; and neuron development. Predicted to localize to nucleus. Is expressed in several structures, including ectoderm; epibranchial ganglion; head; neural crest; and neurogenic field. Human ortholog(s) of this gene implicated in autosomal recessive nonsyndromic deafness. Orthologous to human FOXI1 (forkhead box I1) (ZFIN Gene: Foxi1, n.d.). The zebrafish Foxi1 protein shares 52% identity with Xenopus FoxI1c and 40% with human FOXI1; the forkhead domains are 95% and 94% identical, respectively (Solomon et al., 2003).
Zebrafish Foxi1 is expressed in nonneural ectoderm. Based on double in situ labeling with otx2, the anterior-most region of foxi1 expression lies just posterior to the midbrain hindbrain boundary. At the three-somite stage, the two domains of foxi1 expression become more compact, but are still located in approximately the same position lateral to the hindbrain (Solomon et al., 2003).

How it is measured or detected:
Inhibition of expression can be measured with reverse transcription polymerase chain reaction (RT-PCR). This technique is primarily used to measure the amount of specific RNA which is achieved by monitoring the amplification reaction using fluorescence, a technique called real-time PCR or quantitative PCR (qPCR) (Wong & Medrano, 2005). Combined RT-PCR and qPCR are routinely used for analysis of gene expression.

Taxonomic applicability:
Foxi I class genes have been described in zebrafish (Hans et al., 2004; Solomon et al., 2003), humans (Larsson et al., 1995; Pierrou et al., 1994), mouse (Hulander et al., 1998; Overdier et al., 1997), rat (Clevidence et al., 1993) and Xenopus (Lef et al., 1994, 1996). However, it is unclear whether zebrafish foxi1 is orthologous to any one of these genes. The Xenopus FoxI1c (Lef et al., 1996), FoxI1a and FoxI1b genes (Lef et al., 1994) share the highest degree of sequence conservation with the zebrafish gene. The expression pattern of the two Xenopus pseudoallelic variants FoxI1a/b does not suggest functional similarity to zebrafish foxi1. Of the three Xenopus FoxI genes, FoxI1c (XFD-10) is most similar to foxi1 in sequence. However, Xenopus FoxI1c was reported to be expressed in the neuroectoderm and somites but not in the otic placode, unlike the pattern for foxi1 reported in (Lef et al., 1996). (Pohl et al., 2002) report provides a more detailed description of Xenopus FoxI1c, which suggests that this gene is expressed in preplacodal tissue and the branchial arches, similar to observations for zebrafish foxi1. Thus, it appears probable that Xenopus FoxI1c represents the ortholog of zebrafish foxi1 (Solomon et al., 2003).

References:
Clevidence, D. E., Overdier, D. G., Taot, W., Qian, X., Pani, L., Lait, E., & Costa, R. H. (1993). Identification of nine tissue-specific transcription factors of the hepatocyte nuclear factor 3/forkhead DNA-binding-domain family (tissue-specific transcription factors/gene family/differentiation). In Proc. Natl. Acad. Sci. USA (Vol. 90).
Hulander, M., Wurst, W., Carlsson, P., & Enerbäck, S. (1998). The winged helix transcription factor FKh10 is required for normal development of the inner ear. Nature Genetics, 20(4), 374–376. https://doi.org/10.1038/3850
Larsson, C., Hellqvist, M., Pierrou, S., White, I., Enerback, S. and, & Carlsson, P. (1995). Chromosomal Localization of Six Human Forkhead Genes, freac-1 (FKHL5), -3 (FKHL7), -4 (FKHL8), -5 (FKHL9), -6 (FKHL10), and -8 (FKHL12). Genomics, 30, 464–469.
Lef, J., Clement, J. H., Oschwald, R., Köster, M., & Knöchel, W. (1994). Spatial and temporal transcription patterns of the forkhead related XFD-2/XFD-2′ genes in Xenopus laevis embryos. Mechanisms of Development, 45(2), 117–126. https://doi.org/10.1016/0925-4773(94)90025-6
Lef, J., Dege, P., Scheucher, M., Forsbach-Birk, V., Clement, J. H., & Knöchel, W. (1996). A fork head related multigene family is transcribed in Xenopus laevis embryos. International Journal of Developmental Biology, 40(1), 245–253. https://doi.org/10.1387/ijdb.8735935
Overdier, D. G., Ye, H., Peterson, R. S., Clevidence, D. E., & Costa, R. H. (1997). The Winged Helix Transcriptional Activator HFH-3 Is Expressed in the Distal Tubules of Embryonic and Adult Mouse Kidney*. In THE JOURNAL OF BIOLOGICAL CHEMISTRY (Vol. 272, Issue 21). https://doi.org/10.1074/jbc.272.21.13725
Pierrou, S., Hellqvist, M., Samuelsson, L., Enerbäck, S., & Carlsson, P. (1994). Cloning and characterization of seven human forkhead proteins: Binding site specificity and DNA bending. EMBO Journal, 13(20), 5002–5012. https://doi.org/10.1002/j.1460-2075.1994.tb06827.x
Pohl, B. S., Knöchel, S., Dillinger, K., & Knöchel, W. (2002). Sequence and expression of FoxB2 (XFD-5) and FoxI1c (XFD-10) in Xenopus embryogenesis. Mechanisms of Development, 117(1–2), 283–287. https://doi.org/10.1016/S0925-4773(02)00184-3
Solomon, K. S., Kudoh, T., Dawid, I. B., & Fritz, A. (2003). Zebrafish foxi1 mediates otic placode formation and jaw development. Development, 130(5), 929–940. https://doi.org/10.1242/dev.00308
Wong, M. L., & Medrano, J. F. (2005). Real-time PCR for mRNA quantitation. 39(1), 75–85. https://doi.org/10.2144/05391RV01
ZFIN Gene: foxi1. (n.d.). Retrieved April 12, 2021, from https://zfin.org/ZDB-GENE-030505-1